Signalling family: TENASCIN signalling
Organism: Mus musculus
Source: CellChatDB v2

Ligand -> receptor pairs (+ joins subunits):
1. Tnc -> Itga8+Itgb1 (ecm-receptor; KEGG: mmu04512)
2. Tnr -> Itga8+Itgb1 (ecm-receptor; KEGG: mmu04512)
3. Tnn -> Itga8+Itgb1 (ecm-receptor; KEGG: mmu04512)
4. Tnxb -> Itga8+Itgb1 (ecm-receptor; KEGG: mmu04512)
5. Tnc -> Itga9+Itgb1 (ecm-receptor; KEGG: mmu04512)
6. Tnr -> Itga9+Itgb1 (ecm-receptor; KEGG: mmu04512)
7. Tnn -> Itga9+Itgb1 (ecm-receptor; KEGG: mmu04512)
8. Tnxb -> Itga9+Itgb1 (ecm-receptor; KEGG: mmu04512)
9. Tnc -> Itgav+Itgb3 (ecm-receptor; KEGG: mmu04512)
10. Tnr -> Itgav+Itgb3 (ecm-receptor; KEGG: mmu04512)
11. Tnn -> Itgav+Itgb3 (ecm-receptor; KEGG: mmu04512)
12. Tnxb -> Itgav+Itgb3 (ecm-receptor; KEGG: mmu04512)
13. Tnc -> Itga2b+Itgb3 (ecm-receptor; KEGG: mmu04512)
14. Tnr -> Itga2b+Itgb3 (ecm-receptor; KEGG: mmu04512)
15. Tnn -> Itga2b+Itgb3 (ecm-receptor; KEGG: mmu04512)
16. Tnxb -> Itga2b+Itgb3 (ecm-receptor; KEGG: mmu04512)
17. Tnc -> Itgav+Itgb6 (ecm-receptor; KEGG: mmu04512)
18. Tnr -> Itgav+Itgb6 (ecm-receptor; KEGG: mmu04512)
19. Tnn -> Itgav+Itgb6 (ecm-receptor; KEGG: mmu04512)
20. Tnxb -> Itgav+Itgb6 (ecm-receptor; KEGG: mmu04512)
21. Tnc -> Sdc1 (ecm-receptor; KEGG: mmu04512)
22. Tnr -> Sdc1 (ecm-receptor; KEGG: mmu04512)
23. Tnn -> Sdc1 (ecm-receptor; KEGG: mmu04512)
24. Tnxb -> Sdc1 (ecm-receptor; KEGG: mmu04512)
25. Tnc -> Sdc4 (ecm-receptor; KEGG: mmu04512)
26. Tnr -> Sdc4 (ecm-receptor; KEGG: mmu04512)
27. Tnn -> Sdc4 (ecm-receptor; KEGG: mmu04512)
28. Tnxb -> Sdc4 (ecm-receptor; KEGG: mmu04512)

Ligand-side genes: Tnc (Tenascin); Tnn (Tenascin-N); Tnr (Tenascin-R); Tnxb
Receptor genes: Itga2b (Integrin alpha-IIb); Itga8 (Integrin alpha-8); Itga9 (Integrin alpha-9); Itgav (Integrin alpha-V); Itgb1 (Integrin beta-1); Itgb3 (Integrin beta-3); Itgb6 (Integrin beta-6); Sdc1 (Syndecan-1); Sdc4 (Syndecan-4)